Nuclear Receptor PXR in Drug-Induced Hypercholesterolemia
Nuclear Receptor PXR in Drug-Induced Hypercholesterolemia. Mikko Karpale, et al. Cells. 2022 Feb;11(3):313. PMC8833906, F1

Activation of PXR stimulates cholesterol synthesis and induces Pcsk9 in the liver. The processes and molecules upregulated and downregulated by PXR activation have been indicated with blue and red coloring in the figure, respectively. PXR activation leads to nuclear accumulation of SREBP2, which consequently induces cholesterogenic genes, including the rate-limiting enzyme HMGCR, and thus induces cholesterol synthesis. Furthermore, PXR activation directly induces Sqle to increase the rate of squalene epoxidation. Induction of DHCR24 enzyme targets cholesterol synthesis flux to the Kandutsch–Russell pathway instead of the Bloch pathway. PXR activation appears to bypass the usual negative feedback mechanism controlling cholesterol synthesis, including inhibition of SREBP2–SCAP complex translocation from the ER to the Golgi apparatus by high cellular cholesterol levels and desmosterol, as well as the inhibitory effect of cholesterol on SQLE activity. Accumulation of plasma LDL-C level is potentiated by induction of the hepatic Pcsk9 gene and a consequent increase in circulating PCSK9 levels.

Text mining of the figure suggests these Homo sapiens genes: SQLE, HMGCR, DHCR24, INSIG1, SCAP, PCSK9
Text mining of the figure suggests these Mus musculus genes: Sqle, Hmgcr, Dhcr24, Scap, Pcsk9
